Dihydrobiopterin (cpd00231) in ModelSEED biochemistry

formula C9H13N5O3, charge 0, mass 239.0; SMILES C[C@H](O)[C@H](O)[C@H]1CN=c2nc(N)[nH]c(=O)c2=N1; InChIKey ZHQJVZLJDXWFFX-RPDRRWSUSA-N

Synonyms: (6R)-2-amino-6-[(1R,2S)-1,2-dihydroxypropyl]-6,7-dihydropteridin-4(1H)-one; (6R)-2-amino-6-[(1R,2S)-1,2-dihydroxypropyl]-7,8-dihydro-6H-pteridin-4-one; (6R)-6,7-dihydrobiopterin; (6R)-6-(L-erythro-1,2-Dihydroxypropyl)-7,8-dihydro-6H-pterin; (6R)-6-[(1R,2S)-1,2-dihydroxypropyl]-7,8-dihydro-6H-pterin; (6R)-erythro-6,7-dihydrobiopterin; (6R)-L-erythro-6,7-dihydrobiopterin; 4a-carbinolamine tetrahydrobiopterin

KEGG C00268; MetaCyc CPD-15159; ChEBI 43120; BiGG dhbpt

Formed in:
- NAD + Tetrahydrobiopterin => NADH + H+ + Dihydrobiopterin (rxn01313, EC 1.5.1.34, 1.6.99.7)
- NADP + Tetrahydrobiopterin => NADPH + H+ + Dihydrobiopterin (rxn01314, EC 1.5.1.34)
- O2 + L-Phenylalanine + Tetrahydrobiopterin => H2O + L-Tyrosine + Dihydrobiopterin (rxn01315, EC 1.14.16.1)
- O2 + L-Tryptophan + Tetrahydrobiopterin => H2O + Dihydrobiopterin + 5-Hydroxy-L-tryptophan (rxn01325, EC 1.14.16.4)
- O2 + L-Tyrosine + Tetrahydrobiopterin => H2O + Dihydrobiopterin + L-Dopa (rxn01326, EC 1.14.16.2)
- O2 + Anthranilate + Tetrahydrobiopterin => H2O + Dihydrobiopterin + 3-Hydroxyanthranilate (rxn01327, EC 1.14.16.3)
- O2 + Tetrahydrobiopterin + (S)-Mandelate => H2O + Dihydrobiopterin + (S)-4-Hydroxymandelate (rxn02690, EC 1.14.16.6)
- 4a-Hydroxytetrahydrobiopterin <=> H2O + Dihydrobiopterin (rxn03236, EC 4.2.1.96)
- O2 + Tetrahydrobiopterin + 1-Alkyl-sn-glycerol <=> H2O + Dihydrobiopterin + 1-Hydroxyalkyl-sn-glycerol (rxn06568, EC 1.14.16.5)
- (6R)-6-(L-erythro-1,2-Dihydroxypropyl)-5,6,7,8-tetrahydro-4a-hydroypterin <=> H2O + Dihydrobiopterin (rxn13714, EC 4.2.1.96)
- Tetrahydrobiopterin + NAD-P-OR-NOP <=> H+ + Dihydrobiopterin + NADH-P-OR-NOP (rxn44951)
- 4alpha-hydroxy-5,6,7,8-tetrahydrobiopterin <=> H2O + Dihydrobiopterin (rxn57130)
Consumed in:
- Dihydrobiopterin <=> 7,8-Dihydrobiopterin (rxn60490)